7,8-dihydroneopterin triphosphate biosynthesis in Vibrio campbellii (strain ATCC BAA-1116)

Class: Cofactor biosynthesis

Sub-pathway: 7,8-dihydroneopterin triphosphate from GTP
Step 1 of 1: GTP cyclohydrolase 1, gene folE (VIBHAR_06235), UniProt A7N6L2, EC 3.5.4.16
  GTP + H2O = 7,8-dihydroneopterin 3'-triphosphate + formate + H(+) [RHEA:17473]
  Evidence for the pathway: by sequence model
